Riboflavin biosynthesis in Persephonella marina (strain DSM 14350 / EX-H1)

Class: Cofactor biosynthesis

Sub-pathway: riboflavin from 2-hydroxy-3-oxobutyl phosphate and 5-amino-6-(D-ribitylamino)uracil
Step 1 of 2: 6,7-dimethyl-8-ribityllumazine synthase, gene ribH (PERMA_0061), UniProt C0QT44, EC 2.5.1.78
  (2S)-2-hydroxy-3-oxobutyl phosphate + 5-amino-6-(D-ribitylamino)uracil = 6,7-dimethyl-8-(1-D-ribityl)lumazine + phosphate + 2 H2O + H(+) [RHEA:26152]
  Evidence for the pathway: by sequence model
